# L10_leader regulon

Organism: Fervidobacterium nodosum Rt17-B1
Source: RegPrecise 3
Regulator type: RNA regulatory element
Size: 2 genes in 1 operons
Method: comparative genomics reconstruction; positions are relative to the first gene's start codon

Regulated operons:
- rplJ-rplL. Element: TGGTATATCTCAATG... at -163 (score 25.1). Genes: rplJ (Fnod_1784): LSU ribosomal protein L10p (P0); rplL (Fnod_1783): LSU ribosomal protein L7/L12 (P1/P2).

Biological process: Ribosome biogenesis
Regulator family: RF00557
Regulog: L10_leader - Thermotogales
